Reaction: 5,6-epoxy-3-hydroxy-9-apo-beta-caroten-9-one + 4,9-dimethyldodeca-2,4,6,8,10-pentaenedial = O2 + 5,6-epoxy-3-hydroxy-12'-apo-beta-caroten-12'-al
Mass and charge balanced.

The same reaction in each source database:
- MetaCyc: 5,6-epoxy-3-hydroxy-12'-apo-beta-caroten-12'-al + dioxygen => 5,6-epoxy-3-hydroxy-9-apo-beta-caroten-9-one + 4,9-dimethyldodeca-2,4,6,8,10-pentaene-1,12-dial
- ModelSEED: O2 + 5,6-epoxy-3-hydroxy-12'-apo-beta-caroten-12'-al = 4,9-dimethyldodeca-2,4,6,8,10-pentaene-1,12-dial + 5,6-epoxy-3-hydroxy-9-apo-beta-caroten-9-one

Names: RXN-7892.c; carotenoid-9',10'-cleaving dioxygenase
EC numbers: 1.13.11.71 (carotenoid-9',10'-cleaving dioxygenase); 1.14.99.-
Source identifiers: MetaCyc RXN-7892, ModelSEED rxn24501
MetaNetX MNXR122078
